Text mining of the figure suggests these Homo sapiens genes: ATM, ATR, CDK2, SOX2, NANOG, CD44

Caption: In normal conditions, GRP78 is mainly located in the ER or mitochondria and controls ER homeostasis. It balances the survival of the cells by regulating cell cycle progression through the inhibition of cyclin-dependent kinase inhibitors such as p21. GRP78 interacts with PERK, IRE1, and ATR6 in an unstressed environment and dislocates from these UPR sensors during cellular stress. Cisplatin induces cellular senescence via the DNA damage mechanism via p53 and p21 activation. According to stress stimuli, GRP78 shifts from ER residence to the cell surface membrane, where it is anchored with MTJ1/HTJ1. Signal transduction from cell surface GRP78 can trigger the Akt signaling pathway, resulting in the upregulation of self-renewal transcription factors, Nanog, Oct4, and Sox2. Moreover, the cells which undergo cellular senescence demonstrate higher expression of stemness markers CD133 and CD44.
Paper: Cisplatin Induces Senescent Lung Cancer Cell-Mediated Stemness Induction via GRP78/Akt-Dependent Mechanism. Nicharat Sriratanasak, et al. Biomedicines. 2022 Nov;10(11):2703. PMC9687146, F5
Pathway figure: Cisplatin Induces Senescent Lung Cancer Cell-Mediated Stemness Induction via GRP78/Akt-Dependent Mechanism
